Putative Golgi disassembly and reassembly mechanisms

Organism: Plasmodium falciparum 3D7
Source: Malaria Parasite Metabolic Pathways (MPMP)

Proteins in the map:
- Cdk1 (EC 3.6.5.2): PF3D7_0923500 (cyclin-dependent kinases regulatory subunit, putative)
- cyclin-dependent kinases regulatory subunit, putative (EC 3.6.5.2): PF3D7_0923500
- Giantin: PF3D7_1149000 (antigen 332, DBL-like protein)
- GM130: PF3D7_1339700 (conserved Plasmodium protein, unknown function)
- GRASP: PF3D7_1017300 (golgi re-assembly stacking protein 2)
- NSF (EC 3.6.4.6): PF3D7_0303000 (N-ethylmaleimide-sensitive fusion protein)
- p115: PF3D7_0506700 (GTPase-activating protein, putative); PF3D7_0904000 (GTPase-activating protein, putative); PF3D7_0907200 (GTPase-activating protein, putative); PF3D7_1114200 (GTPase-activating protein, putative); PF3D7_1405100 (GTPase-activating protein, putative); PF3D7_1473100 (GTPase-activating protein, putative)
- p47: PF3D7_1346800 (6-cysteine protein p47)
- p97: PF3D7_0619400 (cell division cycle protein 48 homologue, putative)
- Plk (EC 2.7.11.1): PF3D7_1246900 (RAC-beta serine/threonine protein kinase); PF3D7_1454300 (snf1-related serine/threonine protein kinase kin)
- Protein phosphatase (EC 3.1.3.16): PF3D7_1319700 (protein phosphatase PP2A regulatory subunit A, putative); PF3D7_1356400 (phosphatase 2A regulatory subunit-related protein, putative)
- SNAP: PF3D7_0509000 (alpha-soluble nsf attachment protein, putative)
- VCIP135 (EC 3.4.22.-): PF3D7_1031400 (OTU-like cysteine protease)

Category: Physiology > Intracellular traffic
